Resveratrol (cpd02252) in ModelSEED biochemistry

formula C14H12O3, charge 0, mass 228.0; SMILES Oc1ccc(/C=C/c2cc(O)cc(O)c2)cc1; InChIKey LUKBXSAWLPMMSZ-OWOJBTEDSA-N

Synonyms: (E)-5-(2-(4-hydroxyphenyl)ethenyl)-1,3-benzenediol; (E)-resveratrol; 3,4',5-Trihydroxystilbene; 3,4',5-stilbenetriol; 3,4',5-trihydroxy-trans-stilbene; 3,4',5-trihydroxystilbene; 3,5,4'-trihydroxystilbene; 5-[(1E)-2-(4-hydroxyphenyl)ethenyl]benzene-1,3-diol

KEGG C03582; MetaCyc CPD-83; ChEBI 45713

Formed in:
- 3 H+ + 3 Malonyl-CoA + 4-Coumaroyl-CoA => 4 CoA + 4 CO2 + Resveratrol (rxn01180, EC 2.3.1.95)
- 3 H+ + 3 Malonyl-CoA + 4-coumaroyl-CoA => 4 CoA + 4 CO2 + Resveratrol (rxn48720)
Consumed in:
- Resveratrol => Piceatannol (rxn02968, EC 1.14.-.-)
- S-Adenosyl-L-methionine + Resveratrol <=> S-Adenosyl-homocysteine + H+ + 3-Methoxy-4',5-dihydroxy-trans-stilbene (rxn16710, EC 2.1.1.240)
- 2 S-Adenosyl-L-methionine + Resveratrol <=> 2 S-Adenosyl-homocysteine + 2 H+ + Pterostilbene (rxn16712, EC 2.1.1.240)
- O2 + Resveratrol => p-Hydroxybenzaldehyde + Protocatechualdehyde (rxn22221, EC 1.13.11.-)
- Resveratrol => Astringin (rxn23202)